Possible Homo sapiens genes, matched automatically to the figure's text: CXCR4, CXCL12, BCL2, BAX, TRAF6

Caption: Major routes driving the influence of adipose tissue on tumor progression. Adipose tissue can release adipokines which play important roles in normally altered pathways in cancer. The stromal cell derived factor 1 (CXCL12) through direct interaction with the chemokine receptor CXC type 4 (CXCR4) present in the membrane of tumor cells activates the JAK2/STAT3 signaling cascade, that ultimately has the function of translocation from STAT3 to the nucleus where it acts as a transcription factor for genes involved in cell survival, or migration and invasion, thus promoting EMT. Leptin, another of the main adipokines in adipose tissue, acts by interaction with its membrane receptor (OB-R). This receptor is associated with the JAK2 protein, which in turn phosphorylates STAT3, triggering the activation of survival pathways. Likewise, its interaction with the serine/threonine kinase RAF protein, and the GTPase RAS induce the activation of the MAPK pathway, promoting cell growth and survival. This hormone is also important in the regulation of apoptosis since via PI3K/AKT can modulate the levels of the BCL-2 and BAX proteins, inhibiting apoptosis of tumor cells and thus favoring both proliferation and resistance to chemotherapy. In an inflammatory environment, it is common for the adipose tissue and its microenvironment immune cells to release different interleukins such as IL-6 or IL-1, which by binding to their membrane receptors (IL-6R and IL-1R) are capable to activate the survival pathways mentioned above. IL-1, can also promote proliferation and survival by activating NFκB-mediated signaling. Finally, adipose tissue can contribute indirectly to the spread of tumor cells through the remodeling of the extracellular matrix mediated by collagenases (CLG) and metalloproteinases (MMPs) which, in conjunction with EMT, favors the migration of cells out of the primary niche and their dissemination.
Paper: Emerging Roles for Browning of White Adipose Tissue in Prostate Cancer Malignant Behaviour. Alejandro Álvarez-Artime, et al. Int J Mol Sci. 2021 Jun;22(11):5560. PMC8197327, F1
Pathway figure: Emerging Roles for Browning of White Adipose Tissue in Prostate Cancer Malignant Behaviour
